Disease: Gordon Holmes syndrome
KEGG disease H02144
Also called: Cerebellar ataxia and hypogonadotropic hypogonadism
Category: Nervous system disease

Gordon Holmes syndrome (GHS) is an autosomal recessive adult-onset neurodegenerative disease characterized by cognitive decline, dementia, and other clinical features such as ataxia and hypogonadotropism. Multiple loss-of-function mutations in RNF216 gene have recently been identified in patients suffering from GHS.

[Genes]
RNF216 (ring finger protein 216)

[Classification]
Human diseases in ICD-11 classification > 08 Diseases of the nervous system > Movement disorders > 8A03  Ataxic disorders

[Cross-references]
ICD-11: 8A03.1Y
MeSH: C565870
OMIM: 212840

[References]
Husain N et al. TRIAD3/RNF216 mutations associated with Gordon Holmes syndrome lead to synaptic and cognitive impairments via Arc misregulation. Aging Cell 16:281-292 (2017) doi:10.1111/acel.12551
Mehmood S et al. Gordon Holmes syndrome: finally genotype meets phenotype. Pract Neurol 17:476-478 (2017) doi:10.1136/practneurol-2017-001674
Margolin DH et al. Ataxia, dementia, and hypogonadotropism caused by disordered ubiquitination. N Engl J Med 368:1992-2003 (2013) doi:10.1056/NEJMoa1215993
Santens P et al. RNF216 mutations as a novel cause of autosomal recessive Huntington-like disorder. Neurology 84:1760-6 (2015) doi:10.1212/WNL.0000000000001521
